ACMSD (Homo sapiens): relations recorded in Recon X
The pairs below are inferred automatically from reactions and complexes. Any citations are for those, not for the pair itself.

ACMSD catalyses a step that follows the step catalysed by HAAO [PMID 7514594, 12007609, 12140278, 17288562].
ACMSD controls consumption of cis,cis-2-amino-3-(3-oxoprop-1-enyl)but-2-enedioate [PMID 12140278, 17288562].
ACMSD controls production of 2-aminomuconate 6-semialdehyde(1-) [PMID 12140278, 17288562].